taxiphyllin biosynthesis (MetaCyc pathway; reactions matched in BKMS-react)

- 4-hydroxyphenylacetaldehyde oxime monooxygenase (EC 1.14.14.37); no enzyme assigned: (E)-4-hydroxyphenylacetaldehyde oxime = (Z)-4-hydroxyphenylacetaldehyde oxime
   note: natural substrates
   ids: MetaCyc RXN-18144; BRENDA BR51799
- hydroxymandelonitrile glucosyltransferase (EC 2.4.1.178): UDP-alpha-D-glucose + (R)-4-hydroxymandelonitrile = H+ + taxiphyllin + UDP
   note: natural substrates
   ids: MetaCyc 2.4.1.178-RXN
- no enzyme assigned: (4-hydroxyphenyl)acetonitrile + reduced [NADPH-hemoprotein reductase] + dioxygen = (R)-4-hydroxymandelonitrile + oxidized [NADPH-hemoprotein reductase] + H2O
   note: natural substrates, generic, protein
   ids: MetaCyc RXN-13622
- no enzyme assigned: N-hydroxy-L-tyrosine + dioxygen + reduced [NADPH-hemoprotein reductase] = N,N-dihydroxy-L-tyrosine + oxidized [NADPH-hemoprotein reductase] + H2O
   note: natural substrates, generic, protein
   ids: MetaCyc RXN-7748
- no enzyme assigned: L-tyrosine + dioxygen + reduced [NADPH-hemoprotein reductase] = N-hydroxy-L-tyrosine + H2O + oxidized [NADPH-hemoprotein reductase] + H+
   note: natural substrates, generic, protein
   ids: MetaCyc TYROSINE-N-MONOOXYGENASE-RXN
- no enzyme assigned; 4-hydroxyphenylacetaldehyde oxime monooxygenase (EC 1.14.14.37): (Z)-4-hydroxyphenylacetaldehyde oxime = 4-hydroxyphenylacetonitrile + H2O
   note: second step of three-step reaction (see R05728, R11442+R04306+R02708)   subsequently R02708; This enzyme is involved in the biosynthesis of the cyanogenic glucoside |FRAME: CPD-1042| in sorghum, along with |FRAME:TYROSINE-N-MONOOXYGENASE-RXN "EC 1.14.13.41, tyrosine N-monooxygenase"| and |FRAME: RXN-743 "EC 2.4.1.85, cyanohydrin β-glucosyltransferase"|.; natural substrates
   ids: KEGG R04306; MetaCyc RXN-12240; BRENDA BR51800
- tyrosine N-monooxygenase (EC 1.14.14.36); no enzyme assigned: N,N-dihydroxy-L-tyrosine = (E)-[4-hydroxyphenylacetaldehyde oxime] + CO2 + H2O
   note: second step of two-step reaction (R04460+R07190 or R06585), following after R04460   and last step of three-step reaction (see R10671, R00730+R04460+R07190); natural substrates
   ids: KEGG R07190; MetaCyc RXN-7749; BRENDA BR47357
Gene names in square brackets are Swiss-Prot proteins with that EC number.